Protein: Scn4a (sodium voltage-gated channel alpha subunit 4)
Organism: Rattus norvegicus
Source: PhosphoSitePlus regulatory sites
Protein type: Channel, sodium; Membrane protein, integral; Membrane protein, multi-pass
UniProt: P15390

Modified sites with a known effect (1):
- S56 phosphorylation: EPERKPRsDLEAGKN | function: activity, induced | note: augments SCN4A current | PMID 26485043
